Beta-hydroxybutyrate (BHB) elicits concentration-dependent anti-inflammatory effects on microglial cells which are reversible by blocking its monocarboxylate (MCT) importer
Beta-hydroxybutyrate (BHB) elicits concentration-dependent anti-inflammatory effects on microglial cells which are reversible by blocking its monocarboxylate (MCT) importer. Chase Garcia, et al. Front Aging. 2025;6(NA). PMC12339548, F6

BHB is synthesized in the liver, then travels to the brain, where it antagonizes inflammatory microglial phenotypes and promotes resting/anti-inflammatory phenotypes (A), and the intracellular pathway implicated in this effect (B)

Candidate Homo sapiens genes, from OCR of the figure and alias matching: TLR4, TREM2, TNF, IL1B
